Increased blood CCK level leads to Increased exocrine secretion from pancreatic acinar cells
Key event relationship 2030, AOP-Wiki
Upstream event: Increased blood CCK level
Downstream event: Increased exocrine secretion from pancreatic acinar cells

Taxa (evidence): Homo sapiens (high), Macaca fascicularis (high), Rattus norvegicus (high), Mus musculus (high)
Life stages: All life stages (high)
Sex: Mixed (high)

Part of:
- Trypsin inhibition leading to pancreatic acinar cell tumors (AOP 316)

Description:
Pancreatic exocrine secretion is regulated mainly by cholecystokinin (CCK) released by CCK-producing I cells located in the mucosa of the upper small intestine. CCK stimulates exocrine secretion directly via CCK receptors expressed on acinar cell surfaces or indirectly via vagal afferent nerves expressing CCK receptors.
There are two types of CCK receptors: CCK1 (CCK-A) and CCK2 (CCK-B or gastrin) receptors. The former shows high affinity to CCK and the latter to both CCK and gastrin [Wang BJ and Cui ZJ, 2007; Dufresne M et al, 2006].
There are species differences in CCK-mediated pancreatic exocrine secretion. In rats, exocrine secretion from pancreatic acinar cells is regulated directly by CCK1 receptors expressed on the surface of acinar cells and indirectly by vagal afferent nerves expressing CCK1 receptors. Meanwhile, in humans, pancreatic exocrine secretion is regulated mainly by vagal afferent nerves expressing CCK1 receptors [Wang BJ and Cui ZJ, 2007].
The major function of pancreatic exocrine secretion is the production and secretion of digestive enzymes. Zymogen granules located at the apical site of pancreatic acinar cells contain the precursors of multiple digestive enzymes such as trypsinogen, chymotrypsinogen, proesterases, procarboxypeptidase A and B, as well as pancreatic lipase and amylase α. These precursors are secreted by acinar cells into the small intestine, where they are activated by pepsins and peptidases [Berg JM et al, 2002].

Weight of evidence:
TBD

Biological plausibility:
Pancreatic exocrine secretion
The major function of pancreatic exocrine secretion is the release of digestive enzymes, fluid, and bicarbonate in response to food intake. Zymogen granules located at the apical site of pancreatic acinar cells contain the precursors of multiple digestive enzymes, such as trypsinogen, chymotrypsinogen, proesterase, procarboxypeptidase A and B, as well as pancreatic lipase and amylase α. These precursors are secreted into the small intestine, where trypsinogen is converted to trypsin by enteropeptidase, and the newly generated trypsin activates more trypsinogen molecules and other proenzymes [Berg JM et al, 2002].
Regulation of pancreatic exocrine secretion via CCK and CCK receptors
Pancreatic exocrine secretion is regulated mainly by CCK released from CCK-producing I cells located within the mucosa of the small intestine. CCK stimulates exocrine secretion either directly via CCK receptors expressed on acinar cells or indirectly by the vagovagal reflex via CCK receptors. There are species differences in these CCK regulatory mechanisms [Singer MV and Niebergall-Roth E, 2009; Chandra R and Liddle RA, 2009].
CCK receptor subtypes
There are two types of CCK receptors: CCK1 (CCK-A) and CCK2 (CCK-B or gastrin receptor) receptors. The CCK1 receptor exhibits high affinity to all CCK isoforms, whereas the CCK2 receptor exhibits affinity to both CCKs and gastrin [Dufresne M et al, 2006; Rehfeld JF, 2017].
Direct and indirect innervation-mediated regulation of exocrine secretion from acinar cells via CCK receptors
In rats, pancreatic acinar cells express mainly CCK1 receptors, and blood CCK directly stimulates exocrine secretion and acinar cell proliferation [Dufresne M et al, 2006]. Moreover, the vagal afferent nerves also stimulate pancreatic exocrine secretion; CCK stimulates CCK1 receptors expressed on the vagal afferent nerve fibers of the vago–vagal loop, and the acetylcholine generated acts on M3 muscarinic cholinergic receptors to promote pancreatic exocrine secretion [Bourassa J et al, 1999; Adler G, 1997; Ji B et al, 2001; Li Y et al, 1997; Owyang C, 1996].
In humans, the density of CCK receptors expressed on acinar cells is lower than that in rodents, whereas CCK2 receptors are dominantly expressed. Therefore, the responses of acinar cells to CCK seem to be weaker compared with rodents, and pancreatic exocrine secretion in humans is regulated mainly by vagal afferent nerves expressing CCK1 receptors [Wang BJ and Cui ZJ, 2007; Owyang C, 1996; Pandiri AR, 2014].

Empirical evidence:
In rats, diversion of bile pancreatic juice induced more than ten-times increase in plasma concentration of CCK at the end of two hours diversion and caused rapid and sustained increase in pancreatic protein secretion with more than two folds at 60 minutes of diversion compared with the basal levels [Li Y and Owyang C, 1994].
Repeated injections of CCK at 1390 IU s.c. for 3 weeks significantly increased the pancreatic levels and secretion of amylase and trypsin during stimulation with 60 IU/kg-hour of CCK. Peak secretion rates of the enzymes were obtained 45 minutes after the start of the stimulation [Folsch UR et al, 1978].
Trypsin-mediated feedback control of pancreatic enzyme secretion has also been observed in humans.
Intraduodenal perfusion of phenylalanine at 10mM, 5mL/min induced a several times increase in the plasma level of CCK within 15 minutes and a four-times increase in one-hour pancreatic outputs of trypsin and chymotrypsin. Simultaneous intraduodenal perfusion of trypsin with phenylalanine lowered plasma CCK level at 24% and pancreatic output of chymotrypsin at 63% compared with the perfusion of phenylalanine alone. Moreover, intravenous infusion of CCK-8 at 20 and 40 ng/kg/h for 60 minutes showed a dose-dependent increase in pancreatic output of chymotrypsin [Owyang C et al, 1986].

Uncertainties and inconsistencies:
TBD

Known modulating factors:
Disruption of the CCK1 receptor in rats also affects pancreatic exocrine secretion [Miyasaka K et al, 1998].
Capsaicin and atropine inhibit cholinergic vagus nerve reflexes to reduce CCK-mediated pancreatic enzyme secretion [Li Y et al, 1997; Yamamoto M et al, 2003; Li Y and Owyang C, 1994; Soudah HC et al, 1992; Owyang C et al, 1986].

Quantitative understanding:
TBD

Response-response relationship:
CCK action on the stimulation of pancreatic secretion is dose dependent. Doses of CCK that induce physiological concentrations of plasma CCK (up to ~10 pM) stimulate the vagal afferent pathway, whereas doses that produce supraphysiological CCK levels act to stimulate intrapancreatic neurons and pancreatic acini. The brief summaries are as follows:
Intravenous infusion of CCK-8 at 20 and 40 pM/kg/hour or high affinity CCKR agonist CCK-JMV-189 at 22, 44 and 88 μg/kg/hour in rats induced dose-dependent increases in pancreatic protein secretion from 15 minutes of infusion, which was blocked by the CCK1 receptor antagonist L-364,718 [Li Y et al, 1997].
Physiological level of plasma CCK (up to ~10 pM) result in stimulation of the vagal afferent pathway originating from the gastroduodenal mucosa, whereas doses that induce supraphysiological CCK levels result in stimulation of intrapancreatic neurons and pancreatic acini [Owyang C, 1996].

Time scale:
In rats in which bile and pancreatic juice had been returned to the duodenum, intraduodenal administration of 30 mg RSF stimulated a 1-h integrated increase in pancreatic protein output of 2.2 ± 1.1 mg/h (mean ± SE) [Jordinson M et al, 1996].
Bile-pancreatic juice diversion in rats increases pancreatic protein secretion with more than two fold 60 minutes after the start of diversion with elevated blood level of CCK [Li Y and Owyang C, 1994].
Intravenous infusion of CCK at 60 IU/kg/hour induces the pancreatic secretion of amylase and trypsin with peak level at 45 minutes after the start of the stimulation [Folsch UR et al, 1978].
In human intraduodenal perfusion of phenylalanine at 10mM, 5mL/min induced a several times increase in the plasma level of CCK within 15 minutes and a four-times increase in one-hour pancreatic outputs of trypsin and chymotrypsin. Intravenous infusion of CCK-8 at 20 and 40 ng/kg/h for 60 minutes showed a dose-dependent increase in pancreatic output of chymotrypsin [Owyang C et al, 1986].
These results suggest that CCK-induced pancreatic exocrine secretion occur within a short time after CCK infusion or stimulation of CCK release.

Feedback loops:
TBD

Taxonomic applicability:
Species differences in the mechanism of CCK release
Pancreatic exocrine secretion is controlled mainly by CCK released into the blood steam from intestinal mucosal I cells of the small intestine in response to the gastric contents transported to the intestine [Singer MV and Niebergall-Roth E, 2009; Rehfeld JF, 2017]. Peptides released from gastrointestinal digestion, along with fatty acids, are the main stimuli of CCK release involving several direct and indirect pathways [Caron J et al, 2017].
In humans and canines, amino acids and fatty acids in the gastric contents transported to the small intestine play a major role in stimulating CCK release, which regulates pancreatic exocrine secretion, but MP is not involved in exocrine regulation [Wang BJ and Cui ZJ, 2007]. CCK-stimulated pancreatic exocrine secretion seems to be regulated with negative feedback manner via LCRF.
In rats, however, different from other mammalian species, nutrient protein and protein hydrolysate stimulate CCK release and MP secreted by pancreatic acinar cells plays an active role in protein/protein hydrolysate-stimulated CCK release [Iwai K et al, 1988; Fushiki T et al, 1989]. Ingestion of trypsin inhibitors increases the intestinal level of MP, especially after all nutrient protein is digested in the intestines, causing a subsequent increase in the blood level of CCK. The increased CCK level stimulates pancreatic exocrine secretion of proteins including MP, which in turn further increases the release of CCK. This positive feedback response associated with MP secretion might lead to continuously elevated plasma levels of CCK [Liddle RA, 1995].
Species differences in CCKs
Several isoforms of CCK, including CCK-83, -58, -39, -33, -22, and -8, have been identified, and there are species differences in CCK isoforms (e.g., CCK-33, -22 and -58 are expressed in humans, CCK-58 in dogs, CCK-8, -33 and -58 in cats, CCK-22, -58, -3 and -8 in pigs, CCK-22 and -8 in rabbits, and CCK-58 in rats). All of these CCK isoforms have a highly conserved region of amino acids, and all are ligands of CCK1 receptors [Wang BJ and Cui ZJ, 2007].
Species differences in pancreatic exocrine secretion
In rats, CCK stimulates pancreatic exocrine secretion and acinar cell growth directly via CCK1 receptors expressed on the cell surface, and exocrine secretion is also innervated by vagal afferent nerves expressing CCK1 receptors [Singer MV and Niebergall-Roth E, 2009; Pandiri AR, 2014; Yamamoto M et al, 2003].
On the other hand, human pancreatic acinar cells do not express CCK1 receptors, and CCK-mediated exocrine secretion is regulated exclusively by innervation of vagal nerves expressing CCK1 receptors [Soudah HC et al, 1992; Beglinger C et al, 1992; Singer MV and Niebergall-Roth E, 2009], although there is some evidence of direct stimulation of exocrine secretion of human pancreatic acinar cells [Murphy JA et al, 2008].
Species differences in CCK receptors
CCK1 and CCK2 receptors are expressed in various organs and tissues including digestive and nervous systems, and there are species differences in distribution and expression levels of the receptors.
In rats, pancreatic acinar cells express mainly CCK1 receptors and no CCK2 receptors [Bourassa J et al, 1999]. CCK1 receptors are also expressed in vagal afferent nerve fibers of the gastroduodenal tract. Stimulation of the vagal nerve via CCK1 receptors as well as via physical stimulation by stomach wall distention from ingested food also promotes pancreatic exocrine secretion [Dufresne M et al, 2006].
In humans, on the other hand, CCK2 receptors are dominantly expressed in pancreatic acinar cells, with low expression of CCK1 receptors [Nishimori I et al, 1999]. Ji reported the following: 1) the mRNA level of the CCK2 receptor is higher than that of the CCK1 receptor in the human pancreas; 2) an in situ hybridization experiment showed no expression of either receptor type in the human pancreas, and 3) human pancreatic cells did not show any response to the CCK1 receptor agonist CCK8 or the CCK2 receptor agonist gastrin in vitro [Ji B et al, 2001]. Therefore, human pancreatic acinar cells respond to CCK more weakly compared with the response in rodents.
Although the distribution of CCK receptors is different between humans and rodents, the structures of CCK1 receptors are highly conserved among mammalian species, with 98% homology between rats and mice, 90% between rats and humans, 98% between cynomolgus monkeys and humans, and 89% between dogs and humans [Wang BJ and Cui ZJ, 2007].

References:
1. Adler G: Regulation of human pancreatic secretion. Digestion 58 Suppl 1:39-41,1997
2. Beglinger C, Hildebrand P, Adler G, Werth B, Luo H, Delco F, Gyr K: Postprandial control of gallbladder contraction and exocrine pancreatic secretion in man. Eur J Clin Invest 22:827-834,1992
3. Berg JM, Tymoczko JL, Stryer L: Many enzymes are activated by specific proteolytic cleavage. Biochemistry. 5th edition. New York: W H Freeman, Section 10.5,2002
4. Bourassa J, Laine J, Kruse ML, Gagnon MC, Calvo E, Morisset J: Ontogeny and species differences in the pancreatic expression and localization of the CCK(A) receptors. Biochem Biophys Res Commun 260:820-828,1999
5. Caron J, Domenger D, Dhulster P, Ravallec R, Cudennec B: Protein digestion-derived peptides and the peripheral regulation of food intake. Front Endocrinol (Lausanne) 8:85,2017
6. Chandra R, Liddle RA: Neural and hormonal regulation of pancreatic secretion. Curr Opin Gastroenterol 25:441-446,2009.
7. Dufresne M, Seva C, Fourmy D: Cholecystokinin and gastrin receptors. Physiol Rev 86:805-847,2006
8. Folsch UR, Winckler K, Wormsley KG: Influence of repeated administration of cholecystokinin and secretin on the pancreas of the rat. Scand J Gastroenterol 13:663-671,1978
9. Fushiki T, Kajiura H, Fukuoka S, Kido K, Semba T, Iwai K: Evidence for an intraluminal mediator in rat pancreatic enzyme secretion: reconstitution of the pancreatic response with dietary protein, trypsin and the monitor peptide. J Nutr 119:622-627,1989
10. Iwai K, Fushiki T, Fukuoka S: Pancreatic enzyme secretion mediated by novel peptide: monitor peptide hypothesis. Pancreas 3:720-728,1988
11. Ji B, Bi Y, Simeone D, Mortensen RM, Logsdon CD: Human pancreatic acinar cells lack functional responses to cholecystokinin and gastrin. Gastroenterology 121:1380-1390,2001
12. Jordinson M, Deprez PH, Playford RJ, Heal S, Freeman TC, Alison M, Calam J: Soybean lectin stimulates pancreatic exocrine secretion via CCK-A receptors in rats. Am J Physiol 270:G653-9,1996
13. Li Y, Owyang C: Endogenous cholecystokinin stimulates pancreatic enzyme secretion via vagal afferent pathway in rats. Gastroenterology 107:525-531,1994
14. Li Y, Hao Y, Owyang C: High-affinity CCK-A receptors on the vagus nerve mediate CCK-stimulated pancreatic secretion in rats. Am J Physiol 273:G679-85,1997
15. Liddle RA: Regulation of cholecystokinin secretion by intraluminal releasing factors. Am J Physiol 269:G319-27,1995
16. Miyasaka K, Ohta M, Tateishi K, Jimi A, Funakoshi A: Role of cholecystokinin-A (CCK-A) receptor in pancreatic regeneration after pancreatic duct occlusion: a study in rats lacking CCK-A receptor gene expression. Pancreas 16:114-123,1998
17. Murphy JA, Criddle DN, Sherwood M, Chvanov M, Mukherjee R, McLaughlin E, Booth D, Gerasimenko JV, Raraty MG, Ghaneh P, Neoptolemos JP, Gerasimenko OV, Tepikin AV, Green GM, Reeve JR Jr, Petersen OH, Sutton R: Direct activation of cytosolic Ca2+ signaling and enzyme secretion by cholecystokinin in human pancreatic acinar cells. Gastroenterology 135:632-641,2008
18. Nishimori I, Kamakura M, Fujikawa-Adachi K, Nojima M, Onishi S, Hollingsworth MA, Harris A: Cholecystokinin A and B receptor mRNA expression in human pancreas. Pancreas 19:109-113,1999
19. Owyang C, May D, Louie DS: Trypsin suppression of pancreatic enzyme secretion. Differential effect on cholecystokinin release and the enteropancreatic reflex. Gastroenterology 91:637-643,1986
20. Owyang C, Louie DS, Tatum D: Feedback regulation of pancreatic enzyme secretion. Suppression of cholecystokinin release by trypsin. J Clin Invest 77:2042-2047,1986
21. Owyang C: Physiological mechanisms of cholecystokinin action on pancreatic secretion. Am J Physiol 271:G1-7,1996
22. Pandiri AR: Overview of exocrine pancreatic pathobiology. Toxicol Pathol 42:207-216,2014
23. Rehfeld JF: Cholecystokinin-from local gut hormone to ubiquitous messenger. Front Endocrinol (Lausanne) 8:47,2017
24. Singer MV, Niebergall-Roth E: Secretion from acinar cells of the exocrine pancreas: role of enteropancreatic reflexes and cholecystokinin. Cell Biol Int 33:1-9,2009
25. Soudah HC, Lu Y, Hasler WL, Owyang C: Cholecystokinin at physiological levels evokes pancreatic enzyme secretion via a cholinergic pathway. Am J Physiol 263:G102-107,1992
26. Wang BJ, Cui ZJ: How does cholecystokinin stimulate exocrine pancreatic secretion? From birds, rodents, to humans. Am J Physiol Regul Integr Comp Physiol 292:R666-78,2007
27. Yamamoto M, Otani M, Jia DM, Fukumitsu K, Yoshikawa H, Akiyama T, Otsuki M: Differential mechanism and site of action of CCK on the pancreatic secretion and growth in rats. Am J Physiol Gastrointest Liver Physiol 285:G681-687,2003